ACP1, Acp1p (Saccharomyces cerevisiae S288c)

Lipid-related gene in the LIPID MAPS Proteome Database (LMP006948). Gene ID 853642. UniProt P32463.

Synonyms: -
Alternate names: Acp1p
Function: Carrier of the growing fatty acid chain in fatty acid biosynthesis (By similarity). May be involved in the synthesis of very-long-chain fatty acids. Accessory and non-catalytic subunit of the mitochondrial membrane respiratory chain NADH dehydrogenase (Complex I), which functions in the transfer of electrons from NADH to the respiratory chain (By similarity). {ECO:0000250}.
Pathway: Lipid metabolism; fatty acid biosynthesis.
Ptm: 4'-phosphopantetheine is transferred from CoA to a specific serine of apo-ACP by acpS. This modification is essential for activity because fatty acids are bound in thioester linkage to the sulfhydryl of the prosthetic group (By similarity). {ECO:0000250}.
Similarity: Contains 1 acyl carrier domain. {ECO:0000305}.
Subcellular Location: Mitochondrion.
Subunit: Complex I is composed of about 30 different subunits.
KEGG pathways: Metabolic pathways; Oxidative phosphorylation
GO function: ACP phosphopantetheine attachment site binding involved in fatty acid biosynthetic process (ISS)
GO process: lipoate biosynthetic process (IMP); oxidation-reduction process (IEA)
GO component: mitochondrion (IEA); respiratory chain (IEA)
Domains: Acyl carrier protein (ACP); Acyl carrier protein-like; Phosphopantetheine attachment site